One subsystem of Published model T_Maritima, a genome-scale metabolic model of Thermotoga maritima MSB8: 33 reactions and 32 genes.
The model file names no subsystems; reactions are grouped by the subsystem or pathway that their identifiers have in BiGG, VMH, KEGG or MetaCyc, so a group may be only a fragment of its pathway.

- N-Acetyl-D-glucosamine 6-phosphate + H2O <=> Acetate + D-Glucosamine 6-phosphate in the cytoplasm. N-acetylglucosamine-6-phosphate deacetylase (reversible) (EC 3.5.1.25), encoded by TM_0814.
- D-Glucosamine 6-phosphate + H2O <=> D-Fructose 6-phosphate + Ammonium in the cytoplasm. glucosamine-6-phosphate deaminase reversible (EC 3.5.99.6), encoded by TM_0813.
- D-Mannose 6-phosphate <=> D-Fructose 6-phosphate in the cytoplasm. mannose-6-phosphate isomerase (EC 5.3.1.8), encoded by TM_0736.
- D-Glyceraldehyde + H+ + NADH <=> Glycerol + NAD+ in the cytoplasm. alcohol dehydrogenase (glycerol) (EC 1.1.1.21, 1.1.1.72), encoded by TM_0111 and TM_0920.
- ATP + Glycerol => ADP + Glycerol 3-phosphate + H+ in the cytoplasm. glycerol kinase (EC 2.7.1.30), encoded by TM_0952 or TM_1430.
- L-Arabinose <=> L-Ribulose in the cytoplasm. L-arabinose isomerase (EC 5.3.1.4, 5.3.1.5), encoded by TM_0276.
- 6-Phospho-beta-D-glucosyl-(1,4)-D-glucose + H2O => D-Glucose 6-phosphate + D-Glucose in the cytoplasm. 6-phospho-beta-glucosidase, encoded by TM_1281.
- D-Glucose 1-phosphate <=> D-Glucose 6-phosphate in the cytoplasm. phosphoglucomutase (EC 5.4.2.2, 5.4.2.5, 5.4.2.8), no gene assigned.
- D-Glucose <=> D-Fructose in the cytoplasm. xylose isomerase (EC 5.3.1.5), encoded by TM_1667.
- ATP + D-Fructose => ADP + D-Fructose 6-phosphate + H+ in the cytoplasm. hexokinase (D-fructose:ATP) (EC 2.7.1.1, 2.7.1.4), encoded by TM_0296.
- L-Fucose <=> L-fuculose in the cytoplasm. L-fucose isomerase (EC 5.3.1.3), encoded by TM_0307.
- ATP + D-Fructose 1-phosphate => ADP + D-Fructose 1,6-bisphosphate + H+ in the cytoplasm. fructose-1-phosphate kinase reversible (EC 2.7.1.56), encoded by TM_0828.
- H2O + Melibiose => D-Galactose + D-Glucose in the cytoplasm. a-galactosidase (melibiose) (EC 3.2.1.22), encoded by TM_1192.
- ATP + D-Gluconate => 6-Phospho-D-gluconate + ADP + H+ in the cytoplasm. gluconokinase (EC 2.7.1.12), encoded by TM_0443.
- D-Glucuronate <=> D-Fructuronate in the cytoplasm. glucuronate isomerase (D-glucuronate) (EC 5.3.1.12), encoded by TM_0064.
- D-Mannonate + NAD+ <=> D-Fructuronate + H+ + NADH in the cytoplasm. Mannonate oxidoreductase (EC 1.1.1.57), encoded by TM_0068.
- D-Galacturonate <=> D-Tagaturonate in the cytoplasm. glucuronate isomerase (D-galacturonate) (EC 5.3.1.12), encoded by TM_0064.
- ATP + D-Mannose => ADP + H+ + D-Mannose 6-phosphate in the cytoplasm. hexokinase (D-mannose:ATP) (EC 2.7.1.1, 2.7.1.7), no gene assigned.
- H2O + Lactose => D-Galactose + D-Glucose in the cytoplasm. b-galactosidase (EC 3.2.1.108, 3.2.1.23), encoded by TM_1195 or TM_1193.
- H2O + Maltotetraose => D-Glucose + Maltotriose in the cytoplasm. Maltodextrin glucosidase (maltotetraose), encoded by TM_1835.
- H2O + Maltotriose => D-Glucose + Maltose in the cytoplasm. Maltodextrin glucosidase (maltotriose) (EC 3.2.1.20), encoded by TM_1835 or TM_1438.
- alpha-D-Ribose 1-phosphate <=> alpha-D-Ribose 5-phosphate in the cytoplasm. phosphopentomutase (EC 5.4.2, 5.4.2.2, 5.4.2.7), encoded by TM_0167.
- 2-Deoxy-D-ribose 1-phosphate <=> 2-Deoxy-D-ribose 5-phosphate in the cytoplasm. phosphopentomutase 2 (deoxyribose) (EC 5.4.2.7), encoded by TM_0167.
- L-Ribulose 5-phosphate <=> D-Xylulose 5-phosphate in the cytoplasm. L-ribulose-phosphate 4-epimerase (EC 5.1.3.4), encoded by TM_0283.
- L-Rhamnose <=> L-Rhamnulose in the cytoplasm. L-rhamnose isomerase (EC 5.3.1.14), encoded by TM_1071.
- ATP + L-Rhamnulose => ADP + H+ + L-Rhamnulose 1-phosphate in the cytoplasm. rhamnulokinase (EC 2.7.1.5), encoded by TM_1073.
- L-Rhamnulose 1-phosphate <=> Dihydroxyacetone phosphate + L-Lactaldehyde in the cytoplasm. Rhamnulose-1-phosphate aldolase (EC 4.1.2.19), encoded by TM_1072.
- Dihydroxyacetone phosphate + H2O => Dihydroxyacetone + Phosphate in the cytoplasm. alkaline phosphatase (EC 3.1.3, 3.1.3.1, 3.1.3.2), encoded by TM_0156.
- H2O + Sucrose => D-Fructose + D-Glucose in the cytoplasm. sucrose hydrolyzing enzyme (EC 2.4.1.10, 2.4.1.4, 2.4.1.9), encoded by TM_1414 or (TM_1068 or TM_0752).
- H2O + Trehalose => 2 D-Glucose in the cytoplasm. alpha,alpha-trehalase (EC 3.2.1.28), no gene assigned.
- UDPglucose <=> UDPgalactose in the cytoplasm. UDPglucose 4-epimerase (EC 5.1.3.2), encoded by TM_0509.
- D-Xylose <=> D-Xylulose in the cytoplasm. xylose isomerase (EC 5.3.1.5), encoded by TM_1667.
- ATP + D-Xylulose => ADP + H+ + D-Xylulose 5-phosphate in the cytoplasm. xylulokinase (EC 2.7.1.17), encoded by TM_0116.

Subsystem: Alternate Carbon Metabolism